Complex: RNA polymerase II (RNAPII)
Species: Homo sapiens
Database: CORUM
Description: The authors demonstrate the purification of a functionally active human RNAPII by the use of doubly tagged subunits expressed in mammalian cells.
Functions: DNA binding; nucleus; DNA-templated transcription
Cell line: EcR-293 cells
Purification: affinity chromatography technology; mass spectrometry studies of complexes
Reference: PMID 15282305

Subunits (17):
- POLR2K (RNA polymerase II, I and III subunit K): DNA-directed RNA polymerases I, II, and III subunit RPABC4
- RPAP1 (RNA polymerase II associated protein 1): RNA polymerase II-associated protein 1
- GTF2F2 (general transcription factor IIF subunit 2): General transcription factor IIF subunit 2
- POLR2J (RNA polymerase II subunit J): DNA-directed RNA polymerase II subunit RPB11-a
- POLR2I (RNA polymerase II subunit I): DNA-directed RNA polymerase II subunit RPB9
- CTDP1 (CTD phosphatase 1): RNA polymerase II subunit A C-terminal domain phosphatase
- POLR2A (RNA polymerase II subunit A): DNA-directed RNA polymerase II subunit RPB1
- POLR2E (RNA polymerase II, I and III subunit E): DNA-directed RNA polymerases I, II, and III subunit RPABC1
- POLR2F (RNA polymerase II, I and III subunit F): DNA-directed RNA polymerases I, II, and III subunit RPABC2
- POLR2C (RNA polymerase II subunit C): DNA-directed RNA polymerase II subunit RPB3
- GTF2F1 (general transcription factor IIF subunit 1): General transcription factor IIF subunit 1
- POLR2G (RNA polymerase II subunit G): DNA-directed RNA polymerase II subunit RPB7
- GTF2B (general transcription factor IIB): Transcription initiation factor IIB
- POLR2B (RNA polymerase II subunit B): DNA-directed RNA polymerase II subunit RPB2
- POLR2L (RNA polymerase II, I and III subunit L): DNA-directed RNA polymerases I, II, and III subunit RPABC5
- POLR2H (RNA polymerase II, I and III subunit H): DNA-directed RNA polymerases I, II, and III subunit RPABC3
- POLR2D (RNA polymerase II subunit D): DNA-directed RNA polymerase II subunit RPB4
